Synechococcus elongatus PCC 7942: enzymatic reactions outside pathways, EC 2.8

Source: SynelCyc

Reactions:
- an [L-cysteine desulfurase]-S-sulfanyl-L-cysteine + an unsulfurated [sulfur carrier] <=> an [L-cysteine desulfurase]-L-cysteine + a sulfurated [sulfur carrier] (EC 2.8.1.7; RXN-12587)
   enzyme: cysteine desulfurase, encoded by anL36 (SYNPCC7942_B2661), SYNPCC7942_1929
- a [ThiI sulfur-carrier protein]-L-cysteine + L-cysteine <=> a [ThiI sulfur-carrier protein]-S-sulfanyl-L-cysteine + L-alanine (EC 2.8.1.7; RXN-9787)
   enzyme: cysteine:[ThiI sulfur-carrier protein]-L-cysteine sulfurtransferase, encoded by SYNPCC7942_1929
   enzyme: cysteine desulfurase, encoded by anL36 (SYNPCC7942_B2661)
- L-cysteine + an unsulfurated [sulfur carrier] => L-alanine + a sulfurated [sulfur carrier] (EC 2.8.1.7; RXN-12588)
   enzyme: cysteine desulfurase, encoded by anL36 (SYNPCC7942_B2661), SYNPCC7942_1929
- a uridine34 in tRNA + a [TusE sulfur carrier protein]-S-sulfanylcysteine + ATP + a reduced two electron carrier => a 2-thiouridine34 in tRNA + a [TusE sulfur carrier protein]-L-cysteine + AMP + diphosphate + an oxidized electron carrier + H+ (EC 2.8.1.13; RXN0-2023)
   enzyme: tRNA (5-methylaminomethyl-2-thiouridylate)-methyltransferase, encoded by mnmA (SYNPCC7942_1509); located in cytosol
- a sulfurated [sulfur carrier] + hydrogen cyanide => an unsulfurated [sulfur carrier] + thiocyanate + H+ (EC 2.8.1.1; RXN0-6359)
   enzyme: rhodanese, encoded by SYNPCC7942_0158
- hydrogen cyanide + 3-mercaptopyruvate <=> H+ + pyruvate + thiocyanate (EC 2.8.1.2; MERCAPYSTRANS-RXN)
   enzyme: 3-mercaptopyruvate sulfurtransferase, encoded by sseA (SYNPCC7942_2427)
